Reaction: Glycine + S-Adenosyl-L-methionine <-> S-Adenosyl-L-homocysteine + Sarcosine (SABIO-RK)

Homo sapiens: glycine N-methyltransferase (EC 2.1.1.20), GNMT (Q14749). Source: Mammalian glycine N-methyltransferases. Comparative kinetic and structural properties of the enzymes from human, rat, rabbit and pig livers (PMID 8281755).
  Glycine + S-Adenosyl-L-methionine => S-Adenosyl-L-homocysteine + Sarcosine; tissue liver; rate law Hill Cooperativity; pH 7.4, 30 °C; S_half(S-Adenosyl-L-methionine) 0.00027 M, Vmax 3.5e-09 to 3.667e-09 mol s^-1 g^-1, concentration(S-Adenosyl-L-methionine) 0 to 0.0005 M, concentration(Glycine) 0.02 M, Hill coefficient(S-Adenosyl-L-methionine) 2.4, concentration(unknown compound) 5.5 mg/ml
  Glycine + S-Adenosyl-L-methionine => S-Adenosyl-L-homocysteine + Sarcosine; tissue liver; rate law Michaelis-Menten; pH 7.4, 30 °C; Vmax 3.5e-09 to 3.667e-09 mol s^-1 g^-1, Km(Glycine) 0.0063 M, concentration(S-Adenosyl-L-methionine) 0.0005 M, concentration(unknown compound) 5.5 mg/ml, concentration(Glycine) 0 to 0.02 M
Oryctolagus cuniculus: glycine N-methyltransferase (EC 2.1.1.20), GNMT (Q29513). Source: Mammalian glycine N-methyltransferases. Comparative kinetic and structural properties of the enzymes from human, rat, rabbit and pig livers (PMID 8281755).
  Glycine + S-Adenosyl-L-methionine => Sarcosine + S-Adenosyl-L-homocysteine; tissue liver; rate law Michaelis-Menten; pH 7.4, 30 °C; Km(Glycine) 0.0029 M, concentration(Glycine) 0 to 0.02 M, Vmax 2.983e-08 mol s^-1 g^-1, concentration(unknown compound) 0.275 mg/ml, concentration(S-Adenosyl-L-methionine) 0.0005 M
  S-Adenosyl-L-methionine + Glycine => S-Adenosyl-L-homocysteine + Sarcosine; tissue liver; rate law Hill Cooperativity; pH 7.4, 30 °C; Hill coefficient(S-Adenosyl-L-methionine) 2.1, concentration(unknown compound) 0.275 mg/ml, concentration(S-Adenosyl-L-methionine) 0 to 0.0005 M, S_half(S-Adenosyl-L-methionine) 0.00032 M, Vmax 2.983e-08 mol s^-1 g^-1, concentration(Glycine) 0.02 M
Rattus norvegicus: glycine N-methyltransferase (EC 2.1.1.20), Gnmt (P13255). Source: Mammalian glycine N-methyltransferases. Comparative kinetic and structural properties of the enzymes from human, rat, rabbit and pig livers (PMID 8281755).
  S-Adenosyl-L-methionine + Glycine => Sarcosine + S-Adenosyl-L-homocysteine; tissue liver; rate law Michaelis-Menten; pH 7.4, 30 °C; concentration(Glycine) 0 to 0.002 M, Km(Glycine) 0.00029 M, Vmax 6.5e-09 mol s^-1 g^-1, concentration(unknown compound) 2.75 mg/ml, concentration(S-Adenosyl-L-methionine) 0.0002 M
  S-Adenosyl-L-methionine + Glycine => Sarcosine + S-Adenosyl-L-homocysteine; tissue liver; rate law Hill Cooperativity; pH 7.4, 30 °C; concentration(S-Adenosyl-L-methionine) 0 to 0.0002 M, S_half(S-Adenosyl-L-methionine) 5e-05 M, concentration(unknown compound) 2.75 mg/ml, Vmax 6.5e-09 mol s^-1 g^-1, concentration(Glycine) 0.002 M, Hill coefficient(S-Adenosyl-L-methionine) 2.3
Sus scrofa: glycine N-methyltransferase (EC 2.1.1.20), GNMT (Q29555). Source: Mammalian glycine N-methyltransferases. Comparative kinetic and structural properties of the enzymes from human, rat, rabbit and pig livers (PMID 8281755).
  S-Adenosyl-L-methionine + Glycine => Sarcosine + S-Adenosyl-L-homocysteine; tissue liver; rate law Michaelis-Menten; pH 7.4, 30 °C; concentration(Glycine) 0 to 0.02 M, concentration(unknown compound) 12.5 mg/ml, concentration(S-Adenosyl-L-methionine) 0.0005 M, Vmax 1.5e-09 mol s^-1 g^-1, Km(Glycine) 0.0111 M
  S-Adenosyl-L-methionine + Glycine => S-Adenosyl-L-homocysteine + Sarcosine; tissue liver; rate law Hill Cooperativity; pH 7.4, 30 °C; concentration(S-Adenosyl-L-methionine) 0 to 0.0005 M, Vmax 1.5e-09 mol s^-1 g^-1, Hill coefficient(S-Adenosyl-L-methionine) 2, S_half(S-Adenosyl-L-methionine) 0.00025 M, concentration(unknown compound) 12.5 mg/ml, concentration(Glycine) 0.02 M